microRNA: mmu-let-7a-1-3p
Species: Mus musculus
Database: miRTarBase
Content: experimentally tested microRNA to target interactions; genes are those of the organism named

Repressed targets with strong evidence (1):
- Star (steroidogenic acute regulatory protein): B-globin reporter assay, 5RACE; PMID 31416388
